Central metabolic pathway of A
Enhanced Succinate Production in Actinobacillus succinogenes via Neutral Red Bypass Reduction in a Novel Bioelectrochemical System. Julian Tix, et al. BioTech (Basel). 2025 Dec;14(4). PMC12641854, F1

Overview of the central metabolic pathway of A. succinogenes starting from glucose as the main substrate. The schematic illustrates the formation of succinate via the reductive C4-branch (PEP → OAA → malate → fumarate → succinate) and the concurrent production of C4 by-products such as ethanol, acetate, formate, and lactate. Modified from Tix et al. (2024) [35]

Automatic matches of the figure's words to Homo sapiens gene names (unchecked): ATP8A2, DECR1, PAEP, PREP, PTPN22, C3
